A human gene variant entry

Variations:
* mutations; OmimVar: 602427

Networks:
* NOTCH signaling (nt06511)

Diseases:
* Spondylocostal dysostosis (H00517)

This variant is TBX6 mutation.
KEGG variant 6911v1, Homo sapiens
Type: Loss of function
Gene: TBX6  T-box transcription factor TBX6

References:
* Wahi K et al. The many roles of Notch signaling during vertebrate somitogenesis. Semin Cell Dev Biol 49:68-75 (2016) PMID:25483003
